Cobalamin regulon
Burkholderia sp. 383, RegPrecise 3

Biological process: Cobalamin biosynthesis
Effector: Adenosylcobalamin
Regulator family: RF00174
Regulog: Cobalamin - Burkholderia
Regulator type: RNA regulatory element
Size: 20 genes in 6 operons
Method: comparative genomics reconstruction; positions are relative to the first gene's start codon

Regulated operons:
Operon cobG-cbiC-cbiL-cbiGH
  Element: CTACGGCCGTTCGTT... at -227 (score 89.3)
  cobG (Bcep18194_A4824): Cobalamin biosynthesis protein CobG
  cbiC (Bcep18194_A4823): Cobalt-precorrin-8x methylmutase (EC 5.4.1.2)
  cbiL (Bcep18194_A4822): Cobalt-precorrin-2 C20-methyltransferase (EC 2.1.1.130)
  cbiGH (Bcep18194_A4821): Cobalamin biosynthesis protein CbiG / Cobalt-precorrin-3b C17-methyltransferase
Operon bglu_2g19320-cbtA
  Element: CCGCTTCAATACGCG... at -174 (score 45)
  bglu_2g19320 (Bcep18194_B0359): hypothetical protein
  cbtA (Bcep18194_B0360): Predicted cobalt transporter CbtA
Operon cobW-cobN-chlI-chlD
  Element: ACACTCGCACGCGTT... at -595 (score 42.1)
  cobW (Bcep18194_A4805): CobW GTPase involved in cobalt insertion for B12 biosynthesis
  cobN (Bcep18194_A4806): CobN component of cobalt chelatase involved in B12 biosynthesis
  chlI (Bcep18194_A4807): ChlI component of cobalt chelatase involved in B12 biosynthesis
  chlD (Bcep18194_A4808): ChlD component of cobalt chelatase involved in B12 biosynthesis
Operon btuC-btuD-cobT-cobS-cobC
  Element: CCTAAACTGGCGCCG... at -411 (score 15.9)
  btuC (Bcep18194_A5786): ABC-type cobalamin transport system, permease component
  btuD (Bcep18194_A5785): ABC-type cobalamin transport system, ATPase components
  cobT (Bcep18194_A5784): Nicotinate-nucleotide--dimethylbenzimidazole phosphoribosyltransferase (EC 2.4.2.21)
  cobS (Bcep18194_A5783): Cobalamin-5-phosphate synthase CobS
  cobC (Bcep18194_A5782): Alpha-ribazole-5'-phosphate phosphatase (EC 3.1.3.73)
Operon btuB1
  Element: ATTACCCTTGCGCGC... at -254 (score 115.1)
  btuB1 (Bcep18194_B1485): Outer membrane vitamin B12 receptor BtuB
Operon cysG-cbiG-btuR-cbiA
  Element: TATCGTATGCGCCGC... at -408 (score 35.8)
  cysG (Bcep18194_A4802): Uroporphyrinogen-III methyltransferase (EC 2.1.1.107)
  cbiG (Bcep18194_A4801): Cobalamin biosynthesis protein CbiG
  btuR (Bcep18194_A4800): Cob(I)alamin adenosyltransferase (EC 2.5.1.17)
  cbiA (Bcep18194_A4799): Cobyrinic acid A,C-diamide synthase
